# 5,6-Dihydroxy-3-methyl-2-oxo-1,2,5,6-tetrahydroquinoline
KEGG compound C06726

Properties
* Formula: C10H11NO3
* Exact mass: 193.0739
* Mol weight: 193.20

Reactions
* 5,6-Dihydroxy-3-methyl-2-oxo-1,2,5,6-tetrahydroquinoline + NAD+ <=> 5,6-Dihydroxy-3-methyl-2-oxo-1,2-dihydroquinoline + NADH + H+ (R05312, EC 1.3.1.65)

Cross-references
* PubChem: 8948
* ChEBI: 17143
* NIKKAJI: J2.763.704C
